MNXR188049: reaction in the MetaNetX namespace

Reaction: 2-ACYL-GPE [side 1] = 2-ACYL-GPE [side 2]
Mass and charge balanced. Transport between compartments.
Compounds:
- 2-ACYL-GPE (MNXM478410; seedM:cpd21851), C6H13NO7P*, charge 0, SMILES [*]C(=O)O[C@H](CO)COP(=O)([O-])OCC[NH3+]

The same reaction in each source database:
- ModelSEED rxn48526: 2-ACYL-GPE [outside] = 2-ACYL-GPE [inside]
